Organism: Homo sapiens
Source: UniProt family, family

Members (2):
QSOX1, QSOX2

Category: Quiescin-sulfhydryl oxidase (QSOX)